EC 3.4.14.9, tripeptidyl-peptidase I (SABIO-RK enzyme)
Other names: tripeptidyl aminopeptidase; tripeptidyl peptidase
Class: Hydrolases > Acting on peptide bonds (peptide hydrolases) > Dipeptidyl-peptidases and tripeptidyl-peptidases

Reactions measured:
- H2O + Ala-Ala-Phe-7-Amino-4-methylcoumarin <-> Ala-Ala-Phe + 7-Amino-4-methylcoumarin